# dusigitumab
Type: antibody

Targets:
insulin-like growth factor 1 (antibody, binding; pKd 9.7; human)
insulin-like growth factor 2 (antibody, binding; pKd 11.5; human)